Curated chemical-gene interactions, Comparative Toxicogenomics Database (part 8 of 21)
Organism: Rattus norvegicus

- 2-(2-amino-3-methoxyphenyl)-4H-1-benzopyran-4-one inhibits the reaction [the compound results in increased phosphorylation of HSF1 protein] (PMID 9822662)
- SB 203580 inhibits the reaction [the compound results in increased phosphorylation of HSF1 protein] (PMID 9822662)
- [the compound results in increased abundance of Cadmium] which results in increased expression of HSP90AA1 mRNA (PMID 39012411)
- [the compound results in increased abundance of Cadmium] which results in decreased expression of HSP90B1 mRNA (PMID 39012411)
- [the compound co-treated with diallyl disulfide] results in decreased expression of HSPA1A mRNA (PMID 31077537)
- [the compound results in increased abundance of Cadmium] which results in increased expression of HSPA1A mRNA (PMID 39012411)
- [the compound results in increased abundance of Cadmium] which results in increased expression of HSPA1L mRNA (PMID 39012411)
- Carnitine inhibits the reaction [the compound results in increased expression of HSPA2 protein] (PMID 22359436)
- 2-(4-morpholinyl)-8-phenyl-4H-1-benzopyran-4-one inhibits the reaction [Resveratrol inhibits the reaction [the compound results in increased expression of HSPA5 protein]] (PMID 31433112)
- 4-phenylbutyric acid inhibits the reaction [[the compound results in increased abundance of Cadmium] which results in increased expression of HSPA5 protein] (PMID 38001299)
- 6-chloro-2,3,4,9-tetrahydro-1H-carbazole-1-carboxamide inhibits the reaction [Resveratrol inhibits the reaction [the compound results in increased expression of HSPA5 protein]] (PMID 31433112)
- Bacitracin inhibits the reaction [[the compound results in increased abundance of Cadmium] which results in increased expression of HSPA5 protein] (PMID 30696534)
- Bacitracin promotes the reaction [[the compound results in increased abundance of Cadmium] which results in increased expression of HSPA5 mRNA] (PMID 30696534)
- [the compound results in increased abundance of Cadmium] which results in increased expression of HSPA5 mRNA (PMID 30696534)
- [the compound results in increased abundance of Cadmium] which results in increased expression of HSPA5 protein (PMID 30696534, 38001299)
- dorsomorphin inhibits the reaction [Resveratrol inhibits the reaction [the compound results in increased expression of HSPA5 protein]] (PMID 31433112)
- isoquercitrin inhibits the reaction [[the compound results in increased abundance of Cadmium] which results in increased expression of HSPA5 protein] (PMID 38001299)
- Resveratrol inhibits the reaction [the compound results in increased expression of HSPA5 mRNA] (PMID 31433112)
- Resveratrol inhibits the reaction [the compound results in increased expression of HSPA5 protein] (PMID 31433112)
- Rutin inhibits the reaction [the compound results in increased expression of HSPA5 mRNA] (PMID 30973085)
- Rutin inhibits the reaction [the compound results in increased expression of HSPA5 protein] (PMID 30973085)
- ursodoxicoltaurine inhibits the reaction [[the compound results in increased abundance of Cadmium] which results in increased expression of HSPA5 mRNA] (PMID 30696534)
- ursodoxicoltaurine inhibits the reaction [[the compound results in increased abundance of Cadmium] which results in increased expression of HSPA5 protein] (PMID 30696534)
- [the compound results in increased abundance of Cadmium] which results in increased expression of HSPA8 mRNA (PMID 39012411)
- [the compound results in increased abundance of Cadmium] which results in increased expression of HSPB1 mRNA (PMID 39012411)
- HSPB1 protein results in decreased susceptibility to the compound (PMID 8917706)
- [the compound results in increased abundance of Cadmium] which results in increased expression of HSPB8 mRNA (PMID 39012411)
- [the compound co-treated with diallyl disulfide] results in decreased expression of HSPH1 mRNA (PMID 31077537)
- [the compound results in increased abundance of Cadmium] which results in increased expression of HSPH1 mRNA (PMID 39012411)
- [the compound results in increased abundance of Cadmium] which results in increased expression of HYAL4 mRNA (PMID 39012411)
- [the compound results in increased abundance of Cadmium] which results in decreased expression of HYOU1 mRNA (PMID 39012411)
- brusatol inhibits the reaction [zingerone inhibits the reaction [[the compound results in increased abundance of Cadmium] which results in increased expression of ICAM1 protein]] (PMID 38595292)
- [the compound results in increased abundance of Cadmium] which results in increased expression of ICAM1 protein (PMID 38595292)
- zingerone inhibits the reaction [[the compound results in increased abundance of Cadmium] which results in increased expression of ICAM1 protein] (PMID 38595292)
- [the compound co-treated with diallyl disulfide] results in increased expression of ID1 mRNA (PMID 31077537)
- [the compound co-treated with diallyl disulfide] results in increased expression of ID2 mRNA (PMID 31077537)
- [the compound co-treated with diallyl disulfide] results in increased expression of ID3 mRNA (PMID 31077537)
- [the compound results in increased abundance of Cadmium] which results in increased expression of IDO1 protein (PMID 35489423)
- [the compound results in increased abundance of Cadmium] which results in increased expression of IER3IP1 mRNA (PMID 39012411)
- [the compound results in increased abundance of Cadmium] which results in increased expression of IFNA4 mRNA (PMID 39012411)
- [the compound results in increased abundance of Cadmium] which results in increased expression of IFNG protein (PMID 35489423)
- Sodium Selenite inhibits the reaction [the compound results in decreased expression of IFNG protein] (PMID 24954678)
- [the compound results in increased abundance of Cadmium] which results in decreased expression of IFT46 mRNA (PMID 39012411)
- Ascorbic Acid inhibits the reaction [the compound results in decreased expression of IGF1 mRNA] (PMID 38284084)
- Metformin inhibits the reaction [the compound results in decreased expression of IGF1 mRNA] (PMID 38284084)
- taxifolin inhibits the reaction [the compound results in decreased expression of IGF1 mRNA] (PMID 38284084)
- Acetylcysteine inhibits the reaction [the compound results in increased phosphorylation of IGF1R protein] (PMID 21195169)
- [sodium arsenite co-treated with the compound co-treated with lead acetate] results in decreased expression of IHH protein (PMID 23604592)
- [the compound results in increased abundance of Cadmium] which affects the localization of IKBKB protein (PMID 32781062)
- wogonin inhibits the reaction [[the compound results in increased abundance of Cadmium] which affects the localization of IKBKB protein] (PMID 32781062)
- [the compound results in increased abundance of Cadmium] which results in decreased expression of IL10 protein (PMID 32781062, 36718047, 37244046)
- Calcium Carbonate inhibits the reaction [[the compound results in increased abundance of Cadmium] which results in decreased expression of IL10 protein] (PMID 37244046)
- Cholecalciferol inhibits the reaction [[the compound results in increased abundance of Cadmium] which results in decreased expression of IL10 protein] (PMID 37244046)
- Silymarin inhibits the reaction [[the compound results in increased abundance of Cadmium] which results in decreased expression of IL10 protein] (PMID 36718047)
- Sodium Selenite inhibits the reaction [the compound results in increased expression of IL10 protein] (PMID 24954678)
- wogonin inhibits the reaction [[the compound results in increased abundance of Cadmium] which results in increased expression of IL10 protein] (PMID 32781062)
- [the compound results in increased abundance of Cadmium] which results in increased expression of IL13 mRNA (PMID 39012411)
- [the compound results in increased abundance of Cadmium] which results in increased expression of IL18 mRNA (PMID 34510229)
- lipopolysaccharide, Escherichia coli O111 B4 promotes the reaction [the compound results in increased secretion of IL1A protein] (PMID 7536360)
- Acetylcysteine inhibits the reaction [the compound results in increased expression of IL1B mRNA] (PMID 36493885)
- [the compound results in increased abundance of Cadmium] which results in increased expression of IL1B mRNA (PMID 34510229, 39012411)
- [the compound results in increased abundance of Cadmium] which results in increased expression of IL1B protein (PMID 31639282, 34510229, 35384154)
- Calcium Carbonate inhibits the reaction [[the compound results in increased abundance of Cadmium] which results in increased expression of IL1B protein] (PMID 37244046)
- Cholecalciferol inhibits the reaction [[the compound results in increased abundance of Cadmium] which results in increased expression of IL1B protein] (PMID 37244046)
- cordycepin inhibits the reaction [the compound results in increased expression of IL1B protein] (PMID 36731150)
- dendropanoxide inhibits the reaction [[the compound results in increased abundance of Cadmium] which results in increased expression of IL1B protein] (PMID 36718047)
- Fatty Acids, Omega-3 inhibits the reaction [[[nickel chloride results in increased abundance of Nickel] co-treated with [the compound results in increased abundance of Cadmium]] results in increased expression of IL1B protein] (PMID 31639282)
- galangin inhibits the reaction [[the compound results in increased abundance of Cadmium] which results in increased expression of IL1B protein] (PMID 35384154)
- [[nickel chloride results in increased abundance of Nickel] co-treated with [the compound results in increased abundance of Cadmium]] results in increased expression of IL1B protein (PMID 31639282)
- protocatechuic acid inhibits the reaction [the compound results in increased expression of IL1B mRNA] (PMID 32392679)
- protocatechuic acid inhibits the reaction [the compound results in increased expression of IL1B protein] (PMID 32392679)
- Qing Ye Dan inhibits the reaction [the compound results in increased expression of IL1B protein] (PMID 28992620)
- Silymarin inhibits the reaction [[the compound results in increased abundance of Cadmium] which results in increased expression of IL1B protein] (PMID 36718047)
- [Sodium Selenite co-treated with coenzyme Q10] inhibits the reaction [the compound results in increased expression of IL1B protein] (PMID 37967787)
- Triiodothyronine inhibits the reaction [[the compound results in increased abundance of Cadmium] which results in increased expression of IL1B protein] (PMID 36868496)
- [sodium arsenite co-treated with the compound co-treated with lead acetate] results in increased expression of IL1R1 protein (PMID 26396915)
- [the compound results in increased abundance of Cadmium] which results in increased expression of IL1R2 mRNA (PMID 39012411)
- acetovanillone inhibits the reaction [the compound results in increased expression of IL6 protein] (PMID 37002251)
- acetovanillone promotes the reaction [Carvedilol inhibits the reaction [the compound results in increased expression of IL6 protein]] (PMID 37002251)
- Acetylcysteine inhibits the reaction [the compound results in increased expression of IL6 mRNA] (PMID 36493885)
- Ascorbic Acid inhibits the reaction [the compound results in increased secretion of IL6 protein] (PMID 38284084)
- brusatol inhibits the reaction [zingerone inhibits the reaction [[the compound results in increased abundance of Cadmium] which results in increased expression of IL6 protein]] (PMID 38595292)
- [the compound co-treated with lipopolysaccharide, Escherichia coli O111 B4] results in increased secretion of IL6 protein (PMID 7536360)
- [the compound results in increased abundance of Cadmium] which results in increased expression of IL6 protein (PMID 31390532, 35489423, 36718047)
- the compound results in increased expression of and results in increased secretion of IL6 protein (PMID 35122928)
- Calcium Carbonate inhibits the reaction [[the compound results in increased abundance of Cadmium] which results in increased expression of IL6 protein] (PMID 37244046)
- Carvedilol inhibits the reaction [the compound results in increased expression of IL6 protein] (PMID 37002251)
- Carvedilol promotes the reaction [acetovanillone inhibits the reaction [the compound results in increased expression of IL6 protein]] (PMID 37002251)
- Chlorogenic Acid inhibits the reaction [[the compound results in increased abundance of Cadmium] which results in increased expression of IL6 protein] (PMID 31390532)
- Cholecalciferol inhibits the reaction [[the compound results in increased abundance of Cadmium] which results in increased expression of IL6 protein] (PMID 37244046)
- dendropanoxide inhibits the reaction [[the compound results in increased abundance of Cadmium] which results in increased expression of IL6 protein] (PMID 36718047)
- [lead chloride co-treated with the compound co-treated with Mercuric Chloride co-treated with sodium arsenite] results in increased expression of IL6 protein (PMID 36646412)
- lipopolysaccharide, Escherichia coli O111 B4 promotes the reaction [the compound results in increased secretion of IL6 protein] (PMID 7536360)
- Metformin inhibits the reaction [the compound results in increased secretion of IL6 protein] (PMID 38284084)
- Qing Ye Dan inhibits the reaction [the compound results in increased expression of IL6 protein] (PMID 28992620)
- Silymarin inhibits the reaction [[the compound results in increased abundance of Cadmium] which results in increased expression of IL6 protein] (PMID 36718047)
- Sodium Selenite inhibits the reaction [the compound results in increased expression of IL6 protein] (PMID 24954678)
- Sodium Selenite promotes the reaction [[lead chloride co-treated with the compound co-treated with Mercuric Chloride co-treated with sodium arsenite] results in increased expression of IL6 protein] (PMID 36646412)
- taxifolin inhibits the reaction [the compound results in increased secretion of IL6 protein] (PMID 38284084)
- Triiodothyronine inhibits the reaction [[the compound results in increased abundance of Cadmium] which results in increased expression of IL6 protein] (PMID 36868496)
- zinc chloride inhibits the reaction [Sodium Selenite promotes the reaction [[lead chloride co-treated with the compound co-treated with Mercuric Chloride co-treated with sodium arsenite] results in increased expression of IL6 protein]] (PMID 36646412)
- zingerone inhibits the reaction [[the compound results in increased abundance of Cadmium] which results in increased expression of IL6 protein] (PMID 38595292)
- [the compound results in increased abundance of Cadmium] which results in decreased expression of IL6ST mRNA (PMID 39012411)
- [the compound results in increased abundance of Cadmium] which results in increased expression of IMPACT mRNA (PMID 39012411)
- [the compound results in increased abundance of Cadmium] which results in increased expression of ING5 mRNA (PMID 39012411)
- [the compound results in increased abundance of Cadmium] which results in decreased expression of INHBB mRNA (PMID 39012411)
- [the compound results in increased abundance of Cadmium] which results in increased expression of INPP4B mRNA (PMID 39012411)
- [the compound results in increased abundance of Cadmium] which results in decreased expression of INPP5A mRNA (PMID 39012411)
- [the compound results in increased abundance of Cadmium] which results in decreased expression of INPPL1 mRNA (PMID 39012411)
- Acetylcysteine inhibits the reaction [the compound results in decreased secretion of INS1 protein] (PMID 23405080)
- [the compound results in increased abundance of Cadmium] which affects the expression of INS1 protein (PMID 38712533)
- [the compound results in increased abundance of Cadmium] which results in decreased expression of INSIG2 mRNA (PMID 39012411)
- [the compound results in increased abundance of Cadmium] which results in decreased expression of INTS7 mRNA (PMID 39012411)
- [the compound results in increased abundance of Cadmium] which results in decreased expression of IPO9 mRNA (PMID 39012411)
- [the compound results in increased abundance of Cadmium] which results in increased expression of IPPK mRNA (PMID 39012411)
- [the compound results in increased abundance of Cadmium] which results in decreased expression of IQCA1L mRNA (PMID 39012411)
- [the compound results in increased abundance of Cadmium] which results in decreased expression of IRAK3 mRNA (PMID 39012411)
- [the compound co-treated with diallyl disulfide] results in decreased expression of ITGB1BP1 mRNA (PMID 31077537)
- [the compound results in increased abundance of Cadmium] which results in decreased expression of ITPR1 mRNA (PMID 39012411)
- [the compound results in increased abundance of Cadmium] which results in increased expression of ITPR1 mRNA (PMID 37244046)
- [the compound results in increased abundance of Cadmium] which results in increased expression of ITPR1 protein (PMID 37244046)
- Calcium Carbonate promotes the reaction [Cholecalciferol inhibits the reaction [[the compound results in increased abundance of Cadmium] which results in increased expression of ITPR1 mRNA]] (PMID 37244046)
- Calcium Carbonate promotes the reaction [Cholecalciferol inhibits the reaction [[the compound results in increased abundance of Cadmium] which results in increased expression of ITPR1 protein]] (PMID 37244046)
- Cholecalciferol inhibits the reaction [[the compound results in increased abundance of Cadmium] which results in increased expression of ITPR1 mRNA] (PMID 37244046)
- Cholecalciferol inhibits the reaction [[the compound results in increased abundance of Cadmium] which results in increased expression of ITPR1 protein] (PMID 37244046)
- [the compound results in increased abundance of Cadmium] which results in decreased expression of JAM3 mRNA (PMID 39012411)
- [the compound results in increased abundance of Cadmium] which results in decreased expression of JDP2 mRNA (PMID 39012411)
- [the compound results in increased abundance of Cadmium] which results in decreased expression of JOSD1 mRNA (PMID 39012411)
- Acetylcysteine inhibits the reaction [the compound results in increased expression of JUN mRNA] (PMID 15252869)
- the compound results in increased expression of and results in increased phosphorylation of JUN protein (PMID 24111524)
- the compound results in increased phosphorylation of and results in increased expression of JUN protein (PMID 18021293)
- carnosol inhibits the reaction [the compound results in increased expression of JUN mRNA] (PMID 15252869)
- celastrol inhibits the reaction [the compound results in increased expression of and results in increased phosphorylation of JUN protein] (PMID 24111524)
- pyrazolanthrone inhibits the reaction [the compound results in increased expression of and results in increased phosphorylation of JUN protein] (PMID 24111524)
- pyrazolanthrone inhibits the reaction [the compound results in increased expression of JUN mRNA] (PMID 15252869)
- pyrazolanthrone inhibits the reaction [the compound results in increased phosphorylation of JUN protein] (PMID 18021293)
- pyrazolanthrone promotes the reaction [celastrol inhibits the reaction [the compound results in increased expression of and results in increased phosphorylation of JUN protein]] (PMID 24111524)
- SB 203580 inhibits the reaction [the compound results in increased expression of JUN mRNA] (PMID 15252869)
- Sodium Selenite inhibits the reaction [the compound results in increased expression of JUN mRNA] (PMID 11769627)
- [the compound results in increased abundance of Cadmium] which results in decreased expression of KAZN mRNA (PMID 39012411)
- [the compound results in increased abundance of Cadmium] which results in increased expression of KCNE1 mRNA (PMID 39012411)
- [the compound results in increased abundance of Cadmium] which results in increased expression of KCNE2 mRNA (PMID 39012411)
- [the compound results in increased abundance of Cadmium] which results in increased expression of KCNG2 mRNA (PMID 39012411)
- [the compound results in increased abundance of Cadmium] which results in increased expression of KCNH1 mRNA (PMID 39012411)
- [the compound results in increased abundance of Cadmium] which results in increased expression of KCNS2 mRNA (PMID 39012411)
- [the compound results in increased abundance of Cadmium] which results in decreased expression of KCTD1 mRNA (PMID 39012411)
- [the compound results in increased abundance of Cadmium] which results in decreased expression of KCTD13 mRNA (PMID 39012411)
- [the compound results in increased abundance of Cadmium] which results in decreased expression of KCTD19 mRNA (PMID 39012411)
- [the compound results in increased abundance of Cadmium] which results in increased expression of KCTD4 mRNA (PMID 39012411)
- 3,3',4,5'-tetrahydroxystilbene inhibits the reaction [the compound results in increased expression of KEAP1 mRNA] (PMID 31496657)
- 3,3',4,5'-tetrahydroxystilbene inhibits the reaction [the compound results in increased expression of KEAP1 protein] (PMID 31496657)
- acetovanillone inhibits the reaction [the compound results in increased expression of KEAP1 mRNA] (PMID 37002251)
- agomelatine inhibits the reaction [[the compound results in increased abundance of Cadmium] which results in increased expression of KEAP1 mRNA] (PMID 37819390)
- brusatol inhibits the reaction [[the compound results in increased abundance of Cadmium] which results in decreased expression of KEAP1 protein] (PMID 34695510)
- [the compound results in increased abundance of Cadmium] which results in decreased expression of KEAP1 mRNA (PMID 34695510)
- [the compound results in increased abundance of Cadmium] which results in decreased expression of KEAP1 protein (PMID 34695510)
- [the compound results in increased abundance of Cadmium] which results in increased expression of KEAP1 mRNA (PMID 32781062, 37819390)
- [the compound results in increased abundance of Cadmium] which results in increased expression of KEAP1 protein (PMID 36718047)
- Carvedilol inhibits the reaction [the compound results in increased expression of KEAP1 mRNA] (PMID 37002251)
- dendropanoxide inhibits the reaction [[the compound results in increased abundance of Cadmium] which results in increased expression of KEAP1 protein] (PMID 36718047)
- NFE2L2 protein affects the reaction [[the compound results in increased abundance of Cadmium] which results in decreased expression of KEAP1 protein] (PMID 34695510)
- Quercetin inhibits the reaction [the compound results in increased expression of KEAP1 protein] (PMID 37460789)
- Silymarin inhibits the reaction [[the compound results in increased abundance of Cadmium] which results in increased expression of KEAP1 protein] (PMID 36718047)
- wogonin inhibits the reaction [[the compound results in increased abundance of Cadmium] which results in increased expression of KEAP1 mRNA] (PMID 32781062)
- [the compound results in increased abundance of Cadmium] which results in decreased expression of KHDRBS3 mRNA (PMID 39012411)
- [the compound results in increased abundance of Cadmium] which results in increased expression of KHK mRNA (PMID 39012411)
- [the compound results in increased abundance of Cadmium] which results in increased expression of KIF19 mRNA (PMID 39012411)
- [the compound results in increased abundance of Cadmium] which results in decreased expression of KIF20A mRNA (PMID 39012411)
- [the compound results in increased abundance of Cadmium] which results in decreased expression of KIFAP3 mRNA (PMID 39012411)
- [the compound results in increased abundance of Cadmium] which results in increased expression of KLF14 mRNA (PMID 39012411)
- [the compound co-treated with diallyl disulfide] results in increased expression of KLF2 mRNA (PMID 31077537)
- [the compound results in increased abundance of Cadmium] which results in decreased expression of KLHDC1 mRNA (PMID 39012411)
- [the compound results in increased abundance of Cadmium] which results in increased expression of KLHDC4 mRNA (PMID 39012411)
- [the compound results in increased abundance of Cadmium] which results in decreased expression of KLHL7 mRNA (PMID 39012411)
- [the compound results in increased abundance of Cadmium] which results in increased expression of KLK1C10 mRNA (PMID 39012411)
- [the compound results in increased abundance of Cadmium] which results in increased expression of KLRE1 mRNA (PMID 39012411)
- [the compound results in increased abundance of Cadmium] which results in decreased expression of KRT23 mRNA (PMID 39012411)
- [the compound results in increased abundance of Cadmium] which results in decreased expression of LAMB2 mRNA (PMID 39012411)
- [the compound results in increased abundance of Cadmium] which results in increased expression of LAMC3 mRNA (PMID 39012411)
- brusatol inhibits the reaction [[the compound results in increased abundance of Cadmium] which results in decreased expression of LAMP1 protein] (PMID 34695510)
- [the compound results in increased abundance of Cadmium] which results in decreased expression of LAMP1 protein (PMID 34695510)
- NFE2L2 protein inhibits the reaction [[the compound results in increased abundance of Cadmium] which results in decreased expression of LAMP1 protein] (PMID 34695510)
- brusatol inhibits the reaction [[the compound results in increased abundance of Cadmium] which results in decreased expression of LAMP2 protein] (PMID 34695510)
- [the compound results in increased abundance of Cadmium] which results in decreased expression of LAMP2 protein (PMID 34695510)
- NFE2L2 protein inhibits the reaction [[the compound results in increased abundance of Cadmium] which results in decreased expression of LAMP2 protein] (PMID 34695510)
- [the compound results in increased abundance of Cadmium] which results in increased expression of LARP1B mRNA (PMID 39012411)
- [the compound results in increased abundance of Cadmium] which results in increased expression of LCAT mRNA (PMID 39012411)
- [the compound results in increased abundance of Cadmium] which results in increased expression of LCN2 mRNA (PMID 37244046)
- [the compound results in increased abundance of Cadmium] which results in increased expression of LCN2 protein (PMID 37244046)
- Calcium Carbonate promotes the reaction [Cholecalciferol inhibits the reaction [[the compound results in increased abundance of Cadmium] which results in increased expression of LCN2 mRNA]] (PMID 37244046)
- Calcium Carbonate promotes the reaction [Cholecalciferol inhibits the reaction [[the compound results in increased abundance of Cadmium] which results in increased expression of LCN2 protein]] (PMID 37244046)
- Cholecalciferol inhibits the reaction [[the compound results in increased abundance of Cadmium] which results in increased expression of LCN2 mRNA] (PMID 37244046)
- Cholecalciferol inhibits the reaction [[the compound results in increased abundance of Cadmium] which results in increased expression of LCN2 protein] (PMID 37244046)
- Curcumin inhibits the reaction [the compound results in increased export of LCN2 protein] (PMID 29421648)
- Ascorbic Acid inhibits the reaction [the compound results in decreased expression of LDHAL1 mRNA] (PMID 38284084)
- Metformin inhibits the reaction [the compound results in decreased expression of LDHAL1 mRNA] (PMID 38284084)
- taxifolin inhibits the reaction [the compound results in decreased expression of LDHAL1 mRNA] (PMID 38284084)
- WNT3A protein inhibits the reaction [the compound results in decreased expression of LEF1 protein] (PMID 30917596)
- Ascorbic Acid inhibits the reaction [the compound results in increased secretion of LEP protein] (PMID 38284084)
- [the compound results in increased abundance of Cadmium] which results in increased expression of LEP protein (PMID 38712533)
- Metformin inhibits the reaction [the compound results in increased secretion of LEP protein] (PMID 38284084)
- taxifolin inhibits the reaction [the compound results in increased secretion of LEP protein] (PMID 38284084)
- [the compound results in increased abundance of Cadmium] which results in decreased expression of LEPROTL1 mRNA (PMID 39012411)
- [the compound results in increased abundance of Cadmium] which results in decreased expression of LGALS1 mRNA (PMID 39012411)
- [the compound results in increased abundance of Cadmium] which results in decreased expression of LGALSL mRNA (PMID 39012411)
- [the compound results in increased abundance of Cadmium] which results in decreased expression of LGR4 mRNA (PMID 35772369)
- [the compound results in increased abundance of Cadmium] which results in decreased secretion of LHB protein (PMID 31654709)
- [the compound results in increased abundance of Cadmium] which results in increased expression of LHB protein (PMID 32781062, 33280922)
- kolaviron inhibits the reaction [the compound results in decreased expression of LHB protein] (PMID 22356231)
- Melatonin inhibits the reaction [the compound affects the expression of LHB] (PMID 23085516)
- Quercetin inhibits the reaction [the compound results in decreased expression of LHB protein] (PMID 22356231)
- Resveratrol inhibits the reaction [the compound results in decreased expression of LHB protein] (PMID 24492640)
- Selenium inhibits the reaction [the compound results in decreased expression of LHB protein] (PMID 20957662)
- Thioctic Acid inhibits the reaction [the compound results in decreased expression of LHB protein] (PMID 20957662)
- wogonin inhibits the reaction [[the compound results in increased abundance of Cadmium] which results in increased expression of LHB protein] (PMID 32781062)
- [the compound results in increased abundance of Cadmium] which results in decreased expression of LHCGR mRNA (PMID 29527696)

Compound: Cadmium Chloride (MeSH D019256)
